# References for The ORF3 Protein of Hepititis E Virus (ORF3-HEV) Family (TC 1.A.149)

Ding, Q., B. Heller, J.M. Capuccino, B. Song, I. Nimgaonkar, G. Hrebikova, J.E. Contreras, and A. Ploss. (2017). Hepatitis E virus ORF3 is a functional ion channel required for release of infectious particles. Proc. Natl. Acad. Sci. USA 114: 1147-1152.
Gouttenoire, J., A. Pollán, L. Abrami, N. Oechslin, J. Mauron, M. Matter, J. Oppliger, D. Szkolnicka, V.L. Dao Thi, F.G. van der Goot, and D. Moradpour. (2018). Palmitoylation mediates membrane association of hepatitis E virus ORF3 protein and is required for infectious particle secretion. PLoS Pathog 14: e1007471.
He, M., M. Wang, Y. Huang, W. Peng, Z. Zheng, N. Xia, J. Xu, and D. Tian. (2016). The ORF3 Protein of Genotype 1 Hepatitis E Virus Suppresses TLR3-induced NF-κB Signaling via TRADD and RIP1. Sci Rep 6: 27597.
Huang, F., C. Yang, W. Yu, Y. Bi, F. Long, J. Wang, Y. Li, and S. Jing. (2016). Hepatitis E virus infection activates signal regulator protein α to down-regulate type I interferon. Immunol Res 64: 115-122.
Kannan, H., S. Fan, D. Patel, I. Bossis, and Y.J. Zhang. (2009). The hepatitis E virus open reading frame 3 product interacts with microtubules and interferes with their dynamics. J. Virol. 83: 6375-6382.
Lei, Q., L. Li, S. Zhang, T. Li, X. Zhang, X. Ding, and B. Qin. (2018). HEV ORF3 downregulates TLR7 to inhibit the generation of type I interferon via impairment of multiple signaling pathways. Sci Rep 8: 8585.
Nagashima, S., M. Takahashi, Jirintai, T. Tanaka, K. Yamada, T. Nishizawa, and H. Okamoto. (2011). A PSAP motif in the ORF3 protein of hepatitis E virus is necessary for virion release from infected cells. J Gen Virol 92: 269-278.
Srivastava, M., P.L. Bhukya, M.K. Barman, N. Bhise, and K.S. Lole. (2023). Modulation of cellular autophagy by genotype 1 hepatitis E virus ORF3 protein. J Gen Virol 104:.
Yamada, K., M. Takahashi, Y. Hoshino, H. Takahashi, K. Ichiyama, S. Nagashima, T. Tanaka, and H. Okamoto. (2009). ORF3 protein of hepatitis E virus is essential for virion release from infected cells. J Gen Virol 90: 1880-1891.